BRCA1-PALB2-BRCA2
Signalling relations curated in SPIKE. Organism: Homo sapiens.

- Complex with members: BRCA1, PALB2, BRCA2